Curated chemical-gene interactions, Comparative Toxicogenomics Database
Organism: Exorista sorbillans

The compound results in decreased activity of protein:
- ACHE (PMID 20797321)

Interactions in context:
- ACHE protein mutant form affects the susceptibility to the compound (PMID 20797321)

Compound: Physostigmine (MeSH D010830)
